Pax7 (paired box 7)
Mus musculus, TRRUST v2

Content: regulatory links found by sentence-based text mining and checked by hand

Activated targets (2):
- Id3 (inhibitor of DNA binding 3): PMID 19458195
- Nfix (nuclear factor I/X): PMID 20178747

Targets reported both ways (1):
- Myod1 (myogenic differentiation 1): PMID 18854138, 17548510

Targets, direction not stated (3):
- Myf5 (myogenic factor 5): PMID 18066051
- Pax3 (paired box 3): PMID 18513381
- Ets1 (Ets proto-oncogene 1, transcription factor): PMID 23284303
